Ortholog: ATP-dependent RNA helicase DHX40
KEGG ortholog K18711
Symbol: DHX40
EC: 5.6.2.6

[Functional classification]
KEGG Orthology (KO) > Brite Hierarchies > Protein families: genetic information processing > Messenger RNA biogenesis
Enzymes > 5. Isomerases > 5.6  Isomerases altering macromolecular conformation > 5.6.2  Enzymes altering nucleic acid conformation > 5.6.2.6  RNA 3'-5' helicase
Messenger RNA biogenesis > Eukaryotic type > mRNA processing factors > Other processing factors

[Genes in model organisms]
Homo sapiens (human): DHX40
Mus musculus (house mouse): Dhx40
Rattus norvegicus (rat): Dhx40
Danio rerio (zebrafish): dhx40

[Cross-references]
GO: 0034458

[References]
Xu J et al. Identification of a novel human DDX40gene, a new member of the DEAH-box protein family. J Hum Genet 47:681-3 (2002) PMID:12522690
